MNXR136902: 3hydroxyacyl-acp dehydratase (c18:1(c9))

Reaction: cis-3-hydroxyoctadec-9-enoyl-acp (MNXM10989) = trans,cis-octadec-2,9-enoyl-acp (MNXM13055) + H2O (WATER)
Not balanced or not checked.

The same reaction in each source database:
- ModelSEED rxn12325 (3hydroxyacyl-acp dehydratase (c18:1(c9)); C18:1(C9)-3HYDROXYACP-DEHYDRATASE-RXN): cis-3-hydroxyoctadec-9-enoyl-acp = H2O + trans,cis-octadec-2,9-enoyl-acp
